A pathway in Hordeum vulgare.

Interactions:
- Photoperiod -> VRN-H2
- VRN-H2 -| Ppd-H2 (HvFT3)
- VRN-H2 -| VRN-H3 (HvFT1)
- Ppd-H2 (HvFT3) -> Flowering
- HvCO9 is linked to HvFT2 (LOC123443129)
- HvCO9 -| Flowering
- HvFT2 (LOC123443129) <-> VRN-H3 (HvFT1)
- Ppd-H1 (HvPRR7) -> VRN-H3 (HvFT1)
- Ppd-H1 (HvPRR7) is linked to (HvCO2, HvCO1)
- (HvCO2, HvCO1) -> VRN-H3 (HvFT1)
- Vernalization -| VRN-H2
- Vernalization -> VRN-H1
- VRN-H1 -| VRN-H2
- VRN-H1 <-> VRN-H3 (HvFT1)
- VRN-H1 -> Flowering
- HvLUX1 -| Ppd-H1 (HvPRR7)
- Circadian clock is linked to HvELF3 (Eam8)
- Circadian clock is linked to HvGI
- HvELF3 (Eam8) -| Ppd-H1 (HvPRR7)
- HvGI is linked to (HvCO2, HvCO1)

Also drawn, without a connecting line: HvFT4; HvCEN

Genes and proteins (13): CEN, HvLUX1, VRN-H1, CO2, HvCO9, LOC123443129, HvCO1, VRN-H3 (HvFT1), Ppd-H1 (HvPRR7), HvELF3 (Eam8), HvFT4, VRN-H2, HvGI

This is the pathway: Flowering time pathway
Hordeum vulgare pathway, WikiPathways WP2625
Classified as: signaling pathway

Barley (Hordeum vulgare L.), a cereal species with major economic and agricultural impact, is a facultative long-day plant, i.e. it flowers earlier in response to long days than to short days. Flowering time genes of the photoperiod, vernalization and circadian clock pathways are best studied in barley. The Ppd-H1 gene, a pseudo-response regulator gene, is thought to be key for flowering induction under long days. Further important genes which convey flowering in barley under both photoperiods are homologs of FLOWERING LOCUS T (FT) and CONSTANS (CO). Flowering in response to vernalization is economically important in temperate cereals like barley and wheat and is controlled by the interaction of Vrn-H1 and Vrn-H2.

Diagram labels: To be integrated:; Legend; Pathway name
Notes on components:
- VRN-H1: MADS-box transcription factor
- VRN-H1: Chromosome: 5H
- HvCO2: Chromosome: 6H
- HvFT2 (LOC123443129): Chromosome: 3H
- HvCO1: Chromosome: 7H
- VRN-H3 (HvFT1): Chromosome: 7H
- Ppd-H1 (HvPRR7): pseudo-response regulator gene
- Ppd-H1 (HvPRR7): Chromosome: 2H
- HvFT4: Chromosome: 2H
- VRN-H2: zinc finger motif and CCT domain
- VRN-H2: Chromosome: 4H
- Ppd-H2 (HvFT3): Chromosome: 1H
- Ppd-H2 (HvFT3): pseudoresponse regulator gene
Literature for components:
- HvCEN: PMID 23160098
- HvLUX1: PMID 21415278
- VRN-H1: PMID 16235110, 17151889
- HvCO2: PMID 12692345, 22720803
- HvCO9: PMID 21415278, 22016423
- HvFT2 (LOC123443129): PMID 17339225, 19168644, 17158798
- HvCO1: PMID 12692345
- VRN-H3 (HvFT1): PMID 17158798, 16284181, 18550600, 21159198
- Ppd-H1 (HvPRR7): PMID 18669581, 16284181, 21159198
- HvELF3 (Eam8): PMID 22371569, 22566625, 21415278
- HvFT4: PMID 17339225
- HvGI: PMID 15682288, 20012169
- Ppd-H2 (HvFT3): PMID 22098798, 21131547, 17339225, 19168644
References:
- Faure S et al. . PMID 17339225
- Faure S et al. (2012) Mutation at the circadian clock gene EARLY MATURITY 8 adapts domesticated barley (Hordeum vulgare) to short growing seasons. Proc Natl Acad Sci U S A. PMID 22566625
- Casao MC et al. (2011) Adaptation of barley to mild winters: a role for PPDH2. BMC Plant Biol. PMID 22098798
- Dunford RP et al. (2005) Characterisation of a barley (Hordeum vulgare L.) homologue of the Arabidopsis flowering time regulator GIGANTEA. Theor Appl Genet. PMID 15682288
- Hong SY et al. (2010) Identification and molecular characterization of a Brachypodium distachyon GIGANTEA gene: functional conservation in monocot and dicot plants. Plant Mol Biol. PMID 20012169
- Kikuchi R et al. (2012) The differential expression of HvCO9, a member of the CONSTANS-like gene family, contributes to the control of flowering under short-day conditions in barley. J Exp Bot. PMID 22016423
- Yan L et al. (2006) The wheat and barley vernalization gene VRN3 is an orthologue of FT. Proc Natl Acad Sci U S A. PMID 17158798
- Comadran J et al. (2012) Natural variation in a homolog of Antirrhinum CENTRORADIALIS contributed to spring growth habit and environmental adaptation in cultivated barley. Nat Genet. PMID 23160098
- Griffiths S et al. (2003) The evolution of CONSTANS-like gene families in barley, rice, and Arabidopsis. Plant Physiol. PMID 12692345
- Matsumoto T et al. (2011) Comprehensive sequence analysis of 24,783 barley full-length cDNAs derived from 12 clone libraries. Plant Physiol. PMID 21415278
- Campoli C et al. (2012) Expression conservation within the circadian clock of a monocot: natural variation at barley Ppd-H1 affects circadian expression of flowering time genes, but not clock orthologs. BMC Plant Biol. PMID 22720803
- Wang G et al. (2010) Association of barley photoperiod and vernalization genes with QTLs for flowering time and agronomic traits in a BC2DH population and a set of wild barley introgression lines. Theor Appl Genet. PMID 20155245
- Mayer KF et al. (2012) A physical, genetic and functional sequence assembly of the barley genome. Nature. PMID 23075845
- Dubcovsky J. et al. (2005) Molecular characterization of the allelic variation at the VRN-H2 vernalization locus in barley Molecular Breeding 15: 395-407. DOI 10.1007/s11032-005-0084-6
- Szucs P et al. (2007) Validation of the VRN-H2/VRN-H1 epistatic model in barley reveals that intron length variation in VRN-H1 may account for a continuum of vernalization sensitivity. Mol Genet Genomics. PMID 17151889
- Casao MC et al. (2011) Expression analysis of vernalization and day-length response genes in barley (Hordeum vulgare L.) indicates that VRNH2 is a repressor of PPDH2 (HvFT3) under long days. J Exp Bot. PMID 21131547
- Kikuchi R et al. (2009) Molecular and functional characterization of PEBP genes in barley reveal the diversification of their roles in flowering. Plant Physiol. PMID 19168644
- Cuesta-Marcos A et al. (2010) Genome-wide SNPs and re-sequencing of growth habit and inflorescence genes in barley: implications for association mapping in germplasm arrays varying in size and structure. BMC Genomics. PMID 21159198
- Turner A et al. (2005) The pseudo-response regulator Ppd-H1 provides adaptation to photoperiod in barley. Science. PMID 16284181
- Zakhrabekova S et al. (2012) Induced mutations in circadian clock regulator Mat-a facilitated short-season adaptation and range extension in cultivated barley. Proc Natl Acad Sci U S A. PMID 22371569
- Jones H et al. (2008) Population-based resequencing reveals that the flowering time adaptation of cultivated barley originated east of the Fertile Crescent. Mol Biol Evol. PMID 18669581
- von Zitzewitz J et al. (2005) Molecular and structural characterization of barley vernalization genes. Plant Mol Biol. PMID 16235110
- Karsai I et al. (2008) Effects of photo and thermo cycles on flowering time in barley: a genetical phenomics approach. J Exp Bot. PMID 18550600